Pathway figure: Experimental timescale
Paper: Lipopolysaccharide Pre-conditioning Attenuates Pro-inflammatory Responses and Promotes Cytoprotective Effect in Differentiated PC12 Cell Lines via Pre-activation of Toll-Like Receptor-4 Signaling Pathway Leading to the Inhibition of Caspase-3/Nuclear Factor-κappa B Pathway. Pushpa Gandi Sangaran, et al. Front Cell Neurosci. 2020;14:598453. PMC7862565, Scheme 1
Possible Homo sapiens genes, matched automatically to the figure's text: IRF6, GML

Caption: Schematic representation of the experimental timescale.
